One subsystem of Published model iPP668, a genome-scale metabolic model of an organism that the file does not name: 51 reactions.
The model file names no subsystems; reactions are grouped by the subsystem or pathway that their identifiers have in BiGG, VMH, KEGG or MetaCyc, so a group may be only a fragment of its pathway.

1. ACPtm
   ACP [mitochondria] <-> ACP [cytoplasm]

2. Adenosine transport in via proton symport
   adn [extracellular] + h [extracellular] -> adn [cytoplasm] + h [cytoplasm]

3. ALADt2r
   ala-D [extracellular] + h [extracellular] <-> ala-D [cytoplasm] + h [cytoplasm]

4. ARAB__Lt
   arab-L [extracellular] <-> arab-L [cytoplasm]

5. L asparagine reversible transport via proton symport
   asn-L [extracellular] + h [extracellular] <-> asn-L [cytoplasm] + h [cytoplasm]

6. L aspartate reversible transport via proton symport
   asp-L [extracellular] + h [extracellular] <-> asp-L [cytoplasm] + h [cytoplasm]

7. ATPtm__H
   adp [cytoplasm] + atp [mitochondria] + h [cytoplasm] -> adp [mitochondria] + atp [cytoplasm] + h [mitochondria]

8. ATPtp__H
   adp [glyoxysome] + atp [cytoplasm] + h [glyoxysome] -> adp [cytoplasm] + atp [glyoxysome] + h [cytoplasm]

9. BTDt__RR
   btd-RR [cytoplasm] <-> btd-RR [extracellular]

10. Cytosine transport in via proton symport
   csn [extracellular] + h [extracellular] -> csn [cytoplasm] + h [cytoplasm]

11. Cytidine transport in via proton symport
   cytd [extracellular] + h [extracellular] -> cytd [cytoplasm] + h [cytoplasm]

12. DHAtx
   dha [glyoxysome] <-> dha [cytoplasm]

13. D__LACt2
   h [extracellular] + lac-D [extracellular] <-> h [cytoplasm] + lac-D [cytoplasm]

14. D__LACDcm
   2 ficytc [mitochondria] + lac-D [cytoplasm] -> 2 focytc [mitochondria] + pyr [cytoplasm]

15. D__LACt2m
   lac-D [cytoplasm] + pyr [mitochondria] <-> lac-D [mitochondria] + pyr [cytoplasm]

16. D__LACtm
   h [cytoplasm] + lac-D [cytoplasm] <-> h [mitochondria] + lac-D [mitochondria]

17. FALDtx
   fald [glyoxysome] <-> fald [cytoplasm]

18. Fumarate reversible transport via symport
   fum [extracellular] + h [extracellular] <-> fum [cytoplasm] + h [cytoplasm]

19. G3Ptx
   g3p [glyoxysome] <-> g3p [cytoplasm]

20. D galactose transport in via proton symport
   gal [extracellular] + h [extracellular] -> gal [cytoplasm] + h [cytoplasm]

21. L glutamate transport via proton symport  reversible
   glu-L [extracellular] + h [extracellular] <-> glu-L [cytoplasm] + h [cytoplasm]

22. L histidine reversible transport via proton symport
   h [extracellular] + his-L [extracellular] <-> h [cytoplasm] + his-L [cytoplasm]

23. Indoleacetaldehyde transport  extracellular
   id3acald [cytoplasm] <-> id3acald [extracellular]

24. L isoleucine reversible transport via proton symport
   h [extracellular] + ile-L [extracellular] <-> h [cytoplasm] + ile-L [cytoplasm]

25. Inosine transport in via proton symport
   h [extracellular] + ins [extracellular] -> h [cytoplasm] + ins [cytoplasm]

26. Inositol transport in via proton symport
   h [extracellular] + inost [extracellular] -> h [cytoplasm] + inost [cytoplasm]

27. L leucine reversible transport via proton symport
   h [extracellular] + leu-L [extracellular] <-> h [cytoplasm] + leu-L [cytoplasm]

28. L__LACt2r
   h [extracellular] + lac-L [extracellular] <-> h [cytoplasm] + lac-L [cytoplasm]

29. L__LACD2cm
   2 ficytc [mitochondria] + lac-L [cytoplasm] -> 2 focytc [mitochondria] + pyr [cytoplasm]

30. L malate reversible transport via proton symport
   h [extracellular] + mal-L [extracellular] <-> h [cytoplasm] + mal-L [cytoplasm]

31. METOHte
   metoh [cytoplasm] <-> metoh [extracellular]

32. METOHtx
   metoh [cytoplasm] <-> metoh [glyoxysome]

33. MNTt
   mnt [extracellular] <-> mnt [cytoplasm]

34. NADH2__u6cm
   h [cytoplasm] + nadh [cytoplasm] + q6 [mitochondria] -> nad [cytoplasm] + q6h2 [mitochondria]

35. O2tx
   o2 [glyoxysome] <-> o2 [cytoplasm]

36. PAtm_PP
   pa_PP [cytoplasm] <-> pa_PP [mitochondria]

37. PEtm_PP
   pe_PP [cytoplasm] <-> pe_PP [mitochondria]

38. PEtv_PP
   pe_PP [cytoplasm] <-> pe_PP [vacuole]

39. PHEDt2r
   h [extracellular] + phe-D [extracellular] <-> h [cytoplasm] + phe-D [cytoplasm]

40. L phenylalanine reversible transport via proton symport
   h [extracellular] + phe-L [extracellular] <-> h [cytoplasm] + phe-L [cytoplasm]

41. PStm_PP
   ps_PP [cytoplasm] <-> ps_PP [mitochondria]

42. PStv_PP
   ps_PP [cytoplasm] <-> ps_PP [vacuole]

43. Riboflavin transport in via proton symport
   h [extracellular] + ribflv [extracellular] -> h [cytoplasm] + ribflv [cytoplasm]

44. L serine reversible transport via proton symport
   h [extracellular] + ser-L [extracellular] <-> h [cytoplasm] + ser-L [cytoplasm]

45. Thymidine transport in via proton symport
   h [extracellular] + thymd [extracellular] -> h [cytoplasm] + thymd [cytoplasm]

46. L threonine reversible transport via proton symport
   h [extracellular] + thr-L [extracellular] <-> h [cytoplasm] + thr-L [cytoplasm]

47. L tryptophan reversible transport via proton symport
   h [extracellular] + trp-L [extracellular] <-> h [cytoplasm] + trp-L [cytoplasm]

48. L tyrosine reversible transport via proton symport
   h [extracellular] + tyr-L [extracellular] <-> h [cytoplasm] + tyr-L [cytoplasm]

49. Uracil transport in via proton symport
   h [extracellular] + ura [extracellular] -> h [cytoplasm] + ura [cytoplasm]

50. L valine reversible transport via proton symport
   h [extracellular] + val-L [extracellular] <-> h [cytoplasm] + val-L [cytoplasm]

51. XU5Ptx
   xu5p-D [glyoxysome] <-> xu5p-D [cytoplasm]

Subsystem: Transport